Pathway: L-leucine biosynthesis
Organism: Leptospira borgpetersenii serovar Hardjo-bovis (strain L550)

Class: Amino-acid biosynthesis

Sub-pathway: L-leucine from 3-methyl-2-oxobutanoate
Step 2 of 4: 3-isopropylmalate dehydratase small subunit, gene leuD (LBL_1372), UniProt Q051Y3, EC 4.2.1.33
  (2R,3S)-3-isopropylmalate = (2S)-2-isopropylmalate [RHEA:32287]
  Function: Catalyzes the isomerization between 2-isopropylmalate and 3-isopropylmalate, via the formation of 2-isopropylmaleate.
  Evidence for the pathway: by sequence model
